Target: ZNF488
Organism: Homo sapiens
Identifier: Q96MN9
Protein name: Zinc finger protein 488

Regulation collected from pathway and interaction resources:
- E2F4 (Transcription factor E2F4) regulates transcription of ZNF488 [HTRIdb; PMID 17531812]
- Binding partners, no direction known: ATXN1 [HPRD, HuRI, IntAct, SPIKE; PMID 16713569, 32296183, 32814053]

Intercellular roles and location: intracellular